(4S)-limonene synthase
EC 4.2.3.16
Class: Lyases > Carbon-oxygen lyases > Acting on phosphates
Systematic name: geranyl-diphosphate diphosphate-lyase [cyclizing; (S)-limonene-forming]
Also called: (-)-(4S)-limonene synthase; 4S-(-)-limonene synthase; geranyldiphosphate diphosphate lyase (limonene forming); geranyldiphosphate diphosphate lyase [cyclizing, (4S)-limonene-forming]; geranyl-diphosphate diphosphate-lyase [cyclizing; (-)-(4S)-limonene-forming]

Reaction:
* geranyl diphosphate = (S)-limonene + diphosphate

Reactions in KEGG:
* Geranyl diphosphate <=> (S)-Limonene + Diphosphate (R02013)

Substrates:
* geranyl diphosphate

Products:
* (S)-limonene; diphosphate

Pathways:
* Monoterpenoid biosynthesis (map00902)
* Metabolic pathways (map01100)
* Biosynthesis of secondary metabolites (map01110)

Comment:
* A recombinant enzyme (also known as a monoterpene synthase or cyclase) from the grand fir (Abies grandis) requires Mn2+ and K+ for activity. Mg2+ is essentially ineffective as the divalent metal ion cofactor.

Orthologs:
* (-)-camphene/tricyclene/(4S)-limonene/myrcene synthase (TPS3, K21925)
* (4S)-limonene synthase (K15088)
* (+)-alpha-terpineol/(4S)-limonene synthase (TPS1, K21926)

History:
* EC 4.2.3.16 created 2000 as EC 4.1.99.10, transferred 2000 to EC 4.2.3.16, modified 2003

References:
* Bohlmann J et al. Monoterpene synthases from grand fir (Abies grandis). cDNA isolation, characterization, and functional expression of myrcene synthase, (-)-(4S)-limonene synthase, and (-)-(1S,5S)-pinene synthase. J Biol Chem 272:21784-92 (1997) PMID:9268308
* Colby SM et al. 4S-limonene synthase from the oil glands of spearmint (Mentha spicata). cDNA isolation, characterization, and bacterial expression of the catalytically active monoterpene cyclase. J Biol Chem 268:23016-24 (1993) PMID:8226816
* Yuba A et al. cDNA cloning, characterization, and functional expression of 4S-(-)-limonene synthase from Perilla frutescens. Arch Biochem Biophys 332:280-7 (1996) PMID:8806736
